SLC39A8: pathway-derived functional interactions
Reactome functional interaction network. Organism: Homo sapiens.

SLC39A8 is acted on by [expression control] ESR1, GATA1.